MNXR185929: reaction in the MetaNetX namespace

Reaction: 4alpha-hydroxymethyl-stigmasta-7,24(24(1))-dien-3beta-ol (MNXM10264) + 2 FERRICYTOCHROME-B5 (MNXM726595) + H2O (WATER) = (Z)-24-ethylidenelophenol (MNXM1371337) + 2 FERROCYTOCHROME-B5 (MNXM726613) + O2 (MNXM735438)
Not balanced or not checked.

The same reaction in each source database:
- ModelSEED rxn44772: O2 + 2 H+ + 24-Ethylidene lophenol + 2 FERROCYTOCHROME-B5 = H2O + 4alpha-hydroxymethyl-stigmasta-7,24(241)-dien-3beta-ol + 2 FERRICYTOCHROME-B5
